EC 1.1.3.6: cholesterol oxidase (BRENDA) (part 6 of 11)
Reaction: cholesterol + O2 = cholest-5-en-3-one + H2O2

KM (continued):
- 0.8 mM for trans-androsterone (substrate trans-androsterone, rate of H2O2 formation detected with o-dianisidine and horseradish peroxidase. 0.1 M potassium phosphate, 1% Triton X-100, 1.25% propan-2-ol, 25°C and pH 7.5); Brevibacterium sterolicum [Vrielink 2009]
- 0.9 mM for trans-dehydroandrosterone (substrate trans-dehydroandrosterone, rate of H2O2 formation detected with o-dianisidine and horseradish peroxidase. 0.1 M potassium phosphate, 1% Triton X-100, 1.25% propan-2-ol, 25°C and pH 7.5); Brevibacterium sterolicum [Vrielink 2009]
- 1 mM for cholesterol (in the presence of undecanol); Schizophyllum commune [Abe 1983]
- 1 mM for dehydroepiandrosterone (in the presence and absence of undecanol); Schizophyllum commune [Abe 1983]
- 1.1 mM for cholesterol (pH 7.0, 37°C, cholesterol oxidase I); Brevibacterium sterolicum [Fujishiro 2002]
- 1.2 mM for 3beta-hydroxy-androst-5-en-17-one; Brevibacterium sterolicum [Pollegioni 1999b]
- 1.2 mM for 3beta-hydroxy-androst-5-en-17-one (assay relies on spectroscopic detection of 4-cholesten-3-one formation); Brevibacterium sterolicum [Gadda 1997]
- 1.2 mM for trans-dehydroandrosterone (substrate trans-dehydroandrosterone, detection of product formation at 240 nm. 0.1 M potassium phosphate, 1% Triton X-100, 1.25% propan-2-ol, 25°C and pH 7.5); Brevibacterium sterolicum [Vrielink 2009]
- 1.52 mM for 5-Cholesten-3-one (assay relies on spectroscopic detection of 4-cholesten-3-one formation); Streptomyces hygroscopicus [Gadda 1997]
- 2 mM for cholesterol (in the presence of undecanol); Schizophyllum commune [Abe 1983]
- 24.3 mM for cholesterol (native enzyme, pH 7.2, 37°C); Brevibacterium sp. [Xin 2011]
- 25.4 mM for cholesterol (non-tagged recombinant enzyme, pH 7.2, 37°C); Brevibacterium sp. [Xin 2011]
- 3.25 mM for cholesterol (pH 7.5, 37°C); Bacillus subtilis [Kumari 2016]
- 35.4 mM for cholesterol (N-terminally His-tagged recombinant enzyme , pH 7.2, 37°C); Brevibacterium sp. [Xin 2011]
- 4 mM for pregnenolone (in the presence of undecanol); Schizophyllum commune [Abe 1983]
- 4.5 mM for cholesterol (pH 7, 30°C, enzyme CO2); Bacillus sp. (in: Bacteria) [Rhee 2002]
- 45.2 mM for cholesterol (C-terminally His-tagged recombinant enzyme , pH 7.2, 37°C); Brevibacterium sp. [Xin 2011]
- 6.76 mM for cholesterol (pH 7, 30°C, enzyme CO1); Bacillus sp. (in: Bacteria) [Rhee 2002]

kcat:
- 0.0014 s-1 for cholesterol (mutant enzyme H447E/E361Q); Streptomyces sp. [Yin 2002]
- 0.017 s-1 for cholesterol (mutant enzyme H447E); Streptomyces sp. [Yin 2002]
- 0.035 s-1 for cholesterol (apparent value, mutant enzyme N485L, pH 5.1, temperature not specified in the publication); Streptomyces sp. [Lyubimov 2009]
- 0.035 s-1 for cholesterol (mutant enzyme N485D, determined by H2O2 detection); Streptomyces sp. [Chen 2008]
- 0.044 s-1 for cholesterol (apparent value, mutant enzyme N485L, pH 7.0, temperature not specified in the publication); Streptomyces sp. [Lyubimov 2009]
- 0.073 s-1 for cholesterol (apparent value, mutant enzyme N485D, pH 7.0, temperature not specified in the publication); Streptomyces sp. [Lyubimov 2009]
- 0.073 s-1 for cholesterol (mutant enzyme N485D, determined by cholest-4-en-3-one detection); Streptomyces sp. [Chen 2008]
- 0.08 s-1 for stigmasterol (pH 7.5, temperature not specified in the publication, mutant enzyme F70V); Pimelobacter simplex [Qin 2017b]
- 0.093 s-1 for cholesterol (mutant enzyme H447Q/E361Q); Streptomyces sp. [Yin 2002]
- 0.32 s-1 for cholesterol (mutant enzyme H447Q); Streptomyces sp. [Yin 2002]
- 0.55 s-1 for cholesterol (H69A mutant enzyme, steady state, 50 mM phosphate buffer, 1% thesit, 1% 2-propanol); Brevibacterium sterolicum [Motteront 2001]
- 0.61 s-1 for cholesterol (pH 7.0, 30°C); Rhodococcus erythropolis [Doukyu 2020]
- 0.69 s-1 for dehydroepiandrosterone; Streptomyces sp. [Kimberley Yue 1999]
- 0.8 s-1 for 3beta-hydroxy-5-androsten-17-one (H2O2 production assayed, 100 mM phosphate buffer); Brevibacterium sterolicum [Pollegioni 1999b]
- 0.8 s-1 for 3beta-hydroxy-5-androsten-17-one (assay relies on detection of H2O2 formation); Brevibacterium sterolicum [Gadda 1997]
- 0.8 s-1 for 3beta-hydroxy-androst-5-en-17-one (product formation followed at 240 nm in the presence of 0.02 ml H2O2, substrate dissolved in Triton X-100, 100 mM phosphate buffer); Brevibacterium sterolicum [Pollegioni 1999b]
- 0.8 s-1 for cholesterol (assay relies on spectroscopic detection of 4-cholesten-3-one formation, decreasing length of C17 chain affects turnover negatively); Brevibacterium sterolicum [Gadda 1997]
- 0.8 s-1 for trans-androsterone (substrate trans-androsterone, rate of H2O2 formation detected with o-dianisidine and horseradish peroxidase. 0.1 M potassium phosphate, 1% Triton X-100, 1.25% propan-2-ol, 25°C and pH 7.5); Brevibacterium sterolicum [Vrielink 2009]
- 0.8 s-1 for trans-dehydroandrosterone (substrate trans-dehydroandrosterone, detection of product formation at 240 nm. 0.1 M potassium phosphate, 1% Triton X-100, 1.25% propan-2-ol, 25°C and pH 7.5); Brevibacterium sterolicum [Vrielink 2009]
- 0.85 s-1 for cholesterol (mutant enzyme G347N, determined by H2O2 detection); Streptomyces sp. [Chen 2008]
- 0.86 s-1 for cholesterol (mutant enzyme F359W, determined by cholest-4-en-3-one detection); Streptomyces sp. [Chen 2008]
- 1 s-1 for cholesterol (mutant enzyme G347N, determined by cholest-4-en-3-one detection); Streptomyces sp. [Chen 2008]
- 1 s-1 for trans-dehydroandrosterone (substrate trans-dehydroandrosterone, rate of H2O2 formation detected with o-dianisidine and horseradish peroxidase. 0.1 M potassium phosphate, 1% Triton X-100, 1.25% propan-2-ol, 25°C and pH 7.5); Brevibacterium sterolicum [Vrielink 2009]
- 1.3 s-1 for cholesterol (mutant enzyme F359W, determined by H2O2 detection); Streptomyces sp. [Chen 2008]
- 1.4 s-1 for cholesterol (apparent value, mutant enzyme N485D, pH 5.1, temperature not specified in the publication); Streptomyces sp. [Lyubimov 2009]
- 1.4 s-1 for cholesterol (mutant enzyme E361); Streptomyces sp. [Yin 2002]
- 1.58 s-1 for stigmasterol (pH 7.5, temperature not specified in the publication, wild-type enzyme); Pimelobacter simplex [Qin 2017b]
- 1.6 s-1 for cholesterol (H69A mutant enzyme, cholesterol oxidation, 50 mM phosphate buffer, 1% thesit, 1% 2-propanol); Brevibacterium sterolicum [Motteront 2001]
- 10.6 s-1 for cholesterol (pH 8.0, 40°C); Castellaniella sp. [Devi 2020]
- 105 s-1 for cholesterol (50 mM phosphate buffer, pH 7.5, 1% thesit, 10% 2-propanol); Brevibacterium sterolicum [Pollegioni 1999b]
- 11 s-1 for cholesterol (assay relies on spectroscopic detection of 4-cholesten-3-one formation); Streptomyces hygroscopicus [Gadda 1997]
- 11 s-1 for cholesterol (pH 7.0, 37°C, mutant enzyme V145D); Streptomyces sp. [Toyama 2002]
- 11 s-1 for cholesterol (pH 7.0, 37°C, mutant enzyme V145Q); Streptomyces sp. [Toyama 2002]
- 11 s-1 for cholesterol (substrate cholesterol, detection of product formation (cholest-4-en-3-one) at 240 nm. 0.5 M potassium phosphate, 1% thesit (polyoxyethylene(9)-lauryl-ether), 1.25% propan-2-ol, 25°C and pH 7.5); Streptomyces hygroscopicus [Vrielink 2009]
- 11 s-1 for pregnenolone (pH 7.0, 37°C, mutant enzyme V145E); Streptomyces sp. [Toyama 2002]
- 11.78 s-1 for pregnenolone (pH 7.5, temperature not specified in the publication, wild-type enzyme); Pimelobacter simplex [Qin 2017b]
- 12 s-1 for pregnenolone (pH 7.0, 37°C, mutant enzyme V145Q); Streptomyces sp. [Toyama 2002]
- 12.29 s-1 for cholesterol (pH 7.5, temperature not specified in the publication, wild-type enzyme); Pimelobacter simplex [Qin 2017b]
- 13 s-1 for pregnenolone (pH 7.0, 37°C, mutant enzyme L119A); Streptomyces sp. [Toyama 2002]
- 13.25 s-1 for beta-sitosterol (pH 7.5, temperature not specified in the publication, mutant enzyme V64C); Pimelobacter simplex [Qin 2017b]
- 13.68 s-1 for dehydroepiandrosterone (pH 7.5, temperature not specified in the publication, mutant enzyme F70V); Pimelobacter simplex [Qin 2017b]
- 13.71 s-1 for pregnenolone (pH 7.5, temperature not specified in the publication, mutant enzyme V64C); Pimelobacter simplex [Qin 2017b]
- 15 s-1 for cholesterol (pH 7.0, 37°C, mutant enzyme L119A); Streptomyces sp. [Toyama 2002]
- 15.25 s-1 for pregnenolone (pH 7.5, temperature not specified in the publication, mutant enzyme F70V); Pimelobacter simplex [Qin 2017b]
- 15.48 s-1 for cholesterol (pH 7.5, temperature not specified in the publication, mutant enzyme F70V); Pimelobacter simplex [Qin 2017b]
- 16.06 s-1 for beta-sitosterol (pH 7.5, temperature not specified in the publication, mutant enzyme F70V); Pimelobacter simplex [Qin 2017b]
- 19 s-1 for pregnenolone (pH 7.0, 37°C, mutant enzyme Q286R); Streptomyces sp. [Toyama 2002]
- 2.21 s-1 for cholesterol (recombinant mutant V191A, pH 7.0, 22°C); Streptomyces sp. [Kojima 2013]
- 21 s-1 for pregnenolone (assay relies on spectroscopic detection of 4-cholesten-3-one formation); Brevibacterium sterolicum [Gadda 1997]
- 21 s-1 for pregnenolone (pH 7.0, 37°C, mutant enzyme L119F); Streptomyces sp. [Toyama 2002]
- 21 s-1 for pregnenolone (product formation followed at 240 nm in the presence of 0.02 ml H2O2, substrate dissolved in Triton X-100, 100 mM phosphate buffer); Brevibacterium sterolicum [Pollegioni 1999b]
- 21 s-1 for pregnenolone (substrate pregnenolone, detection of product formation at 240 nm. 0.1 M potassium phosphate, 1% Triton X-100, 1.25% propan-2-ol, 25°C and pH 7.5); Brevibacterium sterolicum [Vrielink 2009]
- 21 s-1 for pregnenolone (substrate pregnenolone, rate of H2O2 formation detected with o-dianisidine and horseradish peroxidase. 0.1 M potassium phosphate, 1% Triton X-100, 1.25% propan-2-ol, 25°C and pH 7.5); Streptomyces hygroscopicus [Vrielink 2009]
- 23 s-1 for cholesterol (pH 7.0, 37°C, mutant enzyme A32C/S129C/T371C/A423C, cholesterol solubilized in detergent micelles as a substrate); Streptomyces sp. SA-COO [Gadbery 2018]
- 23 s-1 for cholesterol (pH 7.0, 37°C, mutant enzyme Q286R); Streptomyces sp. [Toyama 2002]
- 23 s-1 for cholesterol (pH 7.0, 37°C, mutant enzyme V145E); Streptomyces sp. [Toyama 2002]
- 23.02 s-1 for cholesterol (pH 7.5, temperature not specified in the publication, mutant enzyme V64C); Pimelobacter simplex [Qin 2017b]
- 24 s-1 for pregnenolone (assay relies on spectroscopic detection of 4-cholesten-3-one formation); Streptomyces hygroscopicus [Gadda 1997]
- 24 s-1 for pregnenolone (product formation followed at 240 nm in the presence of 0.02 ml H2O2, substrate dissolved in Triton X-100, 100 mM phosphate buffer); Streptomyces hygroscopicus [Pollegioni 1999b]
- 24 s-1 for pregnenolone (substrate pregnenolone, detection of product formation at 240 nm. 0.1 M potassium phosphate, 1% Triton X-100, 1.25% propan-2-ol, 25°C and pH 7.5); Streptomyces hygroscopicus [Vrielink 2009]
- 250 s-1 for 5-Cholesten-3-one (isomerization to 4-cholesten-3-one, rapid reaction, stopped-flow measurement, 500 mM phosphate buffer, pH 7.5, in the presence of 1% thesit and 1.25% 2-propanol); Brevibacterium sterolicum [Pollegioni 1999b]
- 27 s-1 for cholesterol (pH 7.0, 37°C, mutant enzyme L119F); Streptomyces sp. [Toyama 2002]
- 278 s-1 for 5-Cholesten-3-one (assay relies on spectroscopic detection of 4-cholesten-3-one formation); Brevibacterium sterolicum [Gadda 1997]
- 28 s-1 for 5-Cholesten-3-one (H69A mutant enzyme, 5-cholesten-3-one isomerization, 50 mM phosphate buffer, 1% thesit, 1% 2-propanol); Brevibacterium sterolicum [Motteront 2001]
- 28 s-1 for cholesterol (50 mM phosphate buffer, pH 7.5); Streptomyces hygroscopicus [Pollegioni 1999b]
- 29 s-1 for cholesterol (pH 7.0, 37°C, mutant enzyme S379T); Streptomyces sp. [Toyama 2002]
- 3 s-1 for cholesterol (substrate cholesterol, polarographic determination of the rate of oxygen consumption. 1% thesit (polyoxyethylene(9)-lauryl-ether), 10% propan-2-ol and 50 mM phosphate, 25°C and pH 7.5); Streptomyces hygroscopicus [Vrielink 2009]
- 30 s-1 for cholesterol (pH 7.0, 37°C, mutant enzyme A32C/T168C/S312C/A465C, cholesterol solubilized in detergent micelles as a substrate); Streptomyces sp. SA-COO [Gadbery 2018]
- 30 s-1 for pregnenolone (pH 7.0, 37°C, wild-type enzyme); Streptomyces sp. [Toyama 2002]
- 32 s-1 for cholesterol (substrate cholesterol, rate of H2O2 formation detected with o-dianisidine and horseradish peroxidase. 0.1 M potassium phosphate, 1% Triton X-100, 1.25% propan-2-ol, 25°C and pH 7.5); Streptomyces hygroscopicus [Vrielink 2009]
- 330 s-1 for 5-Cholesten-3-one (isomerization to 4-cholesten-3-one, rapid reaction, stopped-flow measurement, 500 mM phosphate buffer, pH 7.5, in the presence of 1% thesit and 1.25% 2-propanol); Streptomyces hygroscopicus [Pollegioni 1999b]
- 332 s-1 for 5-Cholesten-3-one (assay relies on spectroscopic detection of 4-cholesten-3-one formation); Streptomyces hygroscopicus [Gadda 1997]
- 345 s-1 for cholesterol (50 mM phosphate buffer, pH 7.5, 1% thesit, 10% 2-propanol); Streptomyces hygroscopicus [Pollegioni 1999b]
- 35 s-1 for pregnenolone (pH 7.0, 37°C, mutant enzyme S379A); Streptomyces sp. [Toyama 2002]
- 35 s-1 for pregnenolone (substrate pregnenolone, rate of H2O2 formation detected with o-dianisidine and horseradish peroxidase. 0.1 M potassium phosphate, 1% Triton X-100, 1.25% propan-2-ol, 25°C and pH 7.5); Brevibacterium sterolicum [Vrielink 2009]
- 37 s-1 for cholestanol (H2O2 production assayed, 100 mM phosphate buffer); Streptomyces hygroscopicus [Pollegioni 1999b]
- 37 s-1 for cholestanol (assay relies on detection of H2O2 formation); Streptomyces hygroscopicus [Gadda 1997]
- 37 s-1 for cholestanol (substrate cholestanol, rate of H2O2 formation detected with o-dianisidine and horseradish peroxidase. 0.1 M potassium phosphate, 1% Triton X-100, 1.25% propan-2-ol, 25°C and pH 7.5); Streptomyces hygroscopicus [Vrielink 2009]
- 39 s-1 for pregnenolone (pH 7.0, 37°C, mutant enzyme S379V); Streptomyces sp. [Toyama 2002]
- 4.23 s-1 for stigmasterol (pH 7.5, temperature not specified in the publication, mutant enzyme V64C); Pimelobacter simplex [Qin 2017b]
- 40 s-1 for cholestanol (H2O2 production assayed, 100 mM phosphate buffer); Brevibacterium sterolicum [Pollegioni 1999b]
- 40 s-1 for cholestanol (assay relies on detection of H2O2 formation); Brevibacterium sterolicum [Gadda 1997]
- 40 s-1 for cholestanol (substrate cholestanol, rate of H2O2 formation detected with o-dianisidine and horseradish peroxidase. 0.1 M potassium phosphate, 1% Triton X-100, 1.25% propan-2-ol, 25°C and pH 7.5); Brevibacterium sterolicum [Vrielink 2009]
- 40 s-1 for cholesterol (pH 7.0, 37°C, wild-type enzyme); Streptomyces sp. [Toyama 2002]
- 42 s-1 for cholesterol (wild-type enzyme, determined by cholest-4-en-3-one detection); Streptomyces sp. [Chen 2008]
- 43 s-1 for cholesterol (substrate cholesterol, polarographic determination of the rate of oxygen consumption. 1% thesit (polyoxyethylene(9)-lauryl-ether), 10% propan-2-ol and 50 mM phosphate, 25°C and pH 7.5); Brevibacterium sterolicum [Vrielink 2009]
- 44 s-1 for cholesterol; Streptomyces sp. [Kimberley Yue 1999]
- 44 s-1 for cholesterol (wild-type enzyme); Streptomyces sp. [Yin 2002]
- 45 s-1 for pregnenolone (pH 7.0, 37°C, mutant enzyme S379T); Streptomyces sp. [Toyama 2002]
- 46 s-1 for cholesterol (apparent value, wild type enzyme, pH 5.1, temperature not specified in the publication); Streptomyces sp. [Lyubimov 2009]
- 46 s-1 for cholesterol (pH 7.0, 37°C, mutant enzyme T168C/A276C, cholesterol solubilized in detergent micelles as a substrate); Streptomyces sp. SA-COO [Gadbery 2018]
- 47 s-1 for cholesterol (apparent value, wild type enzyme, pH 7.0, temperature not specified in the publication); Streptomyces sp. [Lyubimov 2009]
- 47 s-1 for cholesterol (wild-type enzyme, determined by H2O2 detection); Streptomyces sp. [Chen 2008]
- 47.3 s-1 for cholesterol (recombinant wild-type enzyme, pH 7.0, 22°C); Streptomyces sp. [Kojima 2013]
- 48 s-1 for cholesterol (50 mM phosphate buffer, pH 7.5); Brevibacterium sterolicum [Pollegioni 1999b]
- 48 s-1 for cholesterol (substrate cholesterol, detection of product formation (cholest-4-en-3-one) at 240 nm. 0.1 M potassium phosphate, 1% Triton X-100, 1.25% propan-2-ol, 25°C and pH 7.5); Brevibacterium sterolicum [Vrielink 2009]
- 48 s-1 for cholesterol (substrate cholesterol, rate of H2O2 formation detected with o-dianisidine and horseradish peroxidase. 0.1 M potassium phosphate, 1% Triton X-100, 1.25% propan-2-ol, 25°C and pH 7.5); Brevibacterium sterolicum [Vrielink 2009]
- 48.1 s-1 for cholesterol (product formation followed at 240 nm in the presence of 0.02 ml H2O2, substrate dissolved in Triton X-100, 100 mM phosphate buffer); Brevibacterium sterolicum [Pollegioni 1999b]
- 49 s-1 for cholesterol (pH 7.0, 37°C, mutant enzyme S379A); Streptomyces sp. [Toyama 2002]
- 51 s-1 for cholesterol (pH 7.0, 37°C, mutant enzyme S379V); Streptomyces sp. [Toyama 2002]
- 56 s-1 for cholesterol (substrate cholesterol, polarographic determination of the rate of oxygen consumption. 0.5 M potassium phosphate, 1% thesit (polyoxyethylene(9)-lauryl-ether), 1.25% propan-2-ol, 25°C and pH 7.5); Brevibacterium sterolicum [Vrielink 2009]
- 57 s-1 for cholesterol (pH 7.0, 37°C, mutant enzyme A184C/A301C/T394C, cholesterol solubilized in detergent micelles as a substrate); Streptomyces sp. SA-COO [Gadbery 2018]
- 57 s-1 for cholesterol (substrate cholesterol, polarographic determination of the rate of oxygen consumption. 1% thesit (polyoxyethylene(9)-lauryl-ether), 10% propan-2-ol and 50 mM phosphate, 25°C and pH 7.5); Brevibacterium sterolicum [Vrielink 2009]
- 6 s-1 for cholesterol (substrate cholesterol, polarographic determination of the rate of oxygen consumption. 1% thesit (polyoxyethylene(9)-lauryl-ether), 10% propan-2-ol and 50 mM phosphate, 25°C and pH 7.5); Streptomyces hygroscopicus [Vrielink 2009]
- 6 s-1 for trans-dehydroandrosterone (substrate trans-dehydroandrosterone, rate of H2O2 formation detected with o-dianisidine and horseradish peroxidase. 0.1 M potassium phosphate, 1% Triton X-100, 1.25% propan-2-ol, 25°C and pH 7.5); Streptomyces hygroscopicus [Vrielink 2009]
- 6.8 s-1 for cholesterol (pH 7.0, 30°C); Rhodococcus erythropolis [Doukyu 2020]
- 6.82 s-1 for dehydroepiandrosterone (pH 7.5, temperature not specified in the publication, wild-type enzyme); Pimelobacter simplex [Qin 2017b]
- 60 s-1 for cholesterol (pH 7.0, 37°C, mutant enzyme A184C/T239C/A407C/A465C, cholesterol solubilized in detergent micelles as a substrate); Streptomyces sp. SA-COO [Gadbery 2018]
- 63 s-1 for cholesterol (product formation followed at 240 nm in the presence of 0.02 ml H2O2, substrate dissolved in Triton X-100, 100 mM phosphate buffer); Streptomyces hygroscopicus [Pollegioni 1999b]
- 63 s-1 for cholesterol (substrate cholesterol, detection of product formation (cholest-4-en-3-one) at 240 nm. 0.1 M potassium phosphate, 1% Triton X-100, 1.25% propan-2-ol, 25°C and pH 7.5); Streptomyces hygroscopicus [Vrielink 2009]
- 67 s-1 for cholesterol (assay relies on spectroscopic detection of 4-cholesten-3-one formation); Brevibacterium sterolicum [Gadda 1997]
- 67 s-1 for cholesterol (pH 7.0, 37°C, wild-type enzyme, cholesterol solubilized in detergent micelles as a substrate); Streptomyces sp. SA-COO [Gadbery 2018]
- 67 s-1 for cholesterol (substrate cholesterol, detection of product formation (cholest-4-en-3-one) at 240 nm. 0.5 M potassium phosphate, 1% thesit (polyoxyethylene(9)-lauryl-ether), 1.25% propan-2-ol, 25°C and pH 7.5); Brevibacterium sterolicum [Vrielink 2009]
- 670 s-1 for 5-Cholesten-3-one (isomerization to 4-cholesten-3-one, rapid reaction, stopped-flow measurement, 50 mM phosphate buffer, pH 7.5, in the presence of 1% thesit and 1.25% 2-propanol); Streptomyces hygroscopicus [Pollegioni 1999b]
- 68 s-1 for cholesterol (pH 7.0, 37°C, mutant enzyme S153C/A205C/S312C/T435C, cholesterol solubilized in detergent micelles as a substrate); Streptomyces sp. SA-COO [Gadbery 2018]
- 7 s-1 for 3beta-hydroxy-androst-5-en-17-one (assay relies on detection of H2O2 formation); Streptomyces hygroscopicus [Gadda 1997]
- 7 s-1 for epiandrosterone (H2O2 production assayed, 100 mM phosphate buffer); Streptomyces hygroscopicus [Pollegioni 1999b]
- 7 s-1 for trans-androsterone (substrate trans-androsterone, rate of H2O2 formation detected with o-dianisidine and horseradish peroxidase. 0.1 M potassium phosphate, 1% Triton X-100, 1.25% propan-2-ol, 25°C and pH 7.5); Streptomyces hygroscopicus [Vrielink 2009]
- 75 s-1 for cholesterol (pH 7.0, 37°C, mutant enzyme L274C, cholesterol solubilized in detergent micelles as a substrate); Streptomyces sp. SA-COO [Gadbery 2018]
- 8.2 s-1 for 3beta-hydroxy-androst-5-en-17-one (assay relies on spectroscopic detection of 4-cholesten-3-one formation); Streptomyces hygroscopicus [Gadda 1997]
- 8.2 s-1 for 3beta-hydroxy-androst-5-en-17-one (product formation followed at 240 nm in the presence of 0.02 ml H2O2, substrate dissolved in Triton X-100, 100 mM phosphate buffer); Streptomyces hygroscopicus [Pollegioni 1999b]
- 8.2 s-1 for trans-dehydroandrosterone (substrate trans-dehydroandrosterone, detection of product formation at 240 nm. 0.1 M potassium phosphate, 1% Triton X-100, 1.25% propan-2-ol, 25°C and pH 7.5); Streptomyces hygroscopicus [Vrielink 2009]
- 89 s-1 for cholesterol (pH 7.0, 37°C, mutant enzyme L80C, cholesterol solubilized in detergent micelles as a substrate); Streptomyces sp. SA-COO [Gadbery 2018]
- 9 s-1 for cholesterol (pH 7.0, 37°C, mutant enzyme P357N); Streptomyces sp. [Toyama 2002]
- 9 s-1 for cholesterol (substrate cholesterol, polarographic determination of the rate of oxygen consumption. 0.5 M potassium phosphate, 1% thesit (polyoxyethylene(9)-lauryl-ether), 1.25% propan-2-ol, 25°C and pH 7.5); Streptomyces hygroscopicus [Vrielink 2009]
- 9 s-1 for pregnenolone (pH 7.0, 37°C, mutant enzyme P357N); Streptomyces sp. [Toyama 2002]
- 9 s-1 for pregnenolone (pH 7.0, 37°C, mutant enzyme V145D); Streptomyces sp. [Toyama 2002]
- 9.56 s-1 for dehydroepiandrosterone (pH 7.5, temperature not specified in the publication, mutant enzyme V64C); Pimelobacter simplex [Qin 2017b]
- 9.86 s-1 for beta-sitosterol (pH 7.5, temperature not specified in the publication, wild-type enzyme); Pimelobacter simplex [Qin 2017b]

kcat/KM:
- 0.0013 mM-1 s-1 for cholesterol (apparent value, silk mat-immobilized enzyme, in 50 mM potassium phosphate buffer, pH 7.5, 30°C); Pseudomonas fluorescens [Saxena 2010]
- 100 mM-1 s-1 for cholesterol (pH 7.5, temperature not specified in the publication, mutant enzyme F70V); Pimelobacter simplex [Qin 2017b]
- 130 mM-1 s-1 for cholesterol (pH 7.5, temperature not specified in the publication, mutant enzyme V64C); Pimelobacter simplex [Qin 2017b]
- 2 mM-1 s-1 for stigmasterol (pH 7.5, temperature not specified in the publication, wild-type enzyme); Pimelobacter simplex [Qin 2017b]
- 20 mM-1 s-1 for dehydroepiandrosterone (pH 7.5, temperature not specified in the publication, wild-type enzyme); Pimelobacter simplex [Qin 2017b]
- 20 mM-1 s-1 for stigmasterol (pH 7.5, temperature not specified in the publication, mutant enzyme F70V); Pimelobacter simplex [Qin 2017b]
- 2000 mM-1 s-1 for cholesterol (pH 7.0, 37°C, mutant enzyme A32C/S129C/T371C/A423C, cholesterol solubilized in detergent micelles as a substrate); Streptomyces sp. SA-COO [Gadbery 2018]
- 2400 mM-1 s-1 for cholesterol (pH 7.0, 37°C, mutant enzyme A32C/T168C/S312C/A465C, cholesterol solubilized in detergent micelles as a substrate); Streptomyces sp. SA-COO [Gadbery 2018]
- 30 mM-1 s-1 for beta-sitosterol (pH 7.5, temperature not specified in the publication, wild-type enzyme); Pimelobacter simplex [Qin 2017b]
- 30 mM-1 s-1 for cholesterol (pH 7.0, 30°C); Rhodococcus erythropolis [Doukyu 2020]
- 30 mM-1 s-1 for dehydroepiandrosterone (pH 7.5, temperature not specified in the publication, mutant enzyme V64C); Pimelobacter simplex [Qin 2017b]
- 300 mM-1 s-1 for cholesterol (pH 7.0, 30°C); Rhodococcus erythropolis [Doukyu 2020]
- 3400 mM-1 s-1 for cholesterol (pH 7.0, 37°C, mutant enzyme T168C/A276C, cholesterol solubilized in detergent micelles as a substrate); Streptomyces sp. SA-COO [Gadbery 2018]
- 394 mM-1 s-1 for cholesterol (recombinant wild-type enzyme, pH 7.0, 22°C); Streptomyces sp. [Kojima 2013]
- 40 mM-1 s-1 for pregnenolone (pH 7.5, temperature not specified in the publication, wild-type enzyme); Pimelobacter simplex [Qin 2017b]
- 4500 mM-1 s-1 for cholesterol (pH 7.0, 37°C, mutant enzyme L274C, cholesterol solubilized in detergent micelles as a substrate); Streptomyces sp. SA-COO [Gadbery 2018]
- 4600 mM-1 s-1 for cholesterol (pH 7.0, 37°C, mutant enzyme A184C/T239C/A407C/A465C, cholesterol solubilized in detergent micelles as a substrate); Streptomyces sp. SA-COO [Gadbery 2018]
- 50 mM-1 s-1 for dehydroepiandrosterone (pH 7.5, temperature not specified in the publication, mutant enzyme F70V); Pimelobacter simplex [Qin 2017b]
- 5000 mM-1 s-1 for cholesterol (pH 7.0, 37°C, mutant enzyme A184C/A301C/T394C, cholesterol solubilized in detergent micelles as a substrate); Streptomyces sp. SA-COO [Gadbery 2018]
- 5100 mM-1 s-1 for cholesterol (pH 7.0, 37°C, wild-type enzyme, cholesterol solubilized in detergent micelles as a substrate); Streptomyces sp. SA-COO [Gadbery 2018]
- 60 mM-1 s-1 for beta-sitosterol (pH 7.5, temperature not specified in the publication, mutant enzyme V64C); Pimelobacter simplex [Qin 2017b]
- 60 mM-1 s-1 for cholesterol (pH 7.5, temperature not specified in the publication, wild-type enzyme); Pimelobacter simplex [Qin 2017b]
- 60 mM-1 s-1 for pregnenolone (pH 7.5, temperature not specified in the publication, mutant enzyme V64C); Pimelobacter simplex [Qin 2017b]
- 7000 mM-1 s-1 for cholesterol (pH 7.0, 37°C, mutant enzyme S153C/A205C/S312C/T435C, cholesterol solubilized in detergent micelles as a substrate); Streptomyces sp. SA-COO [Gadbery 2018]
- 8 mM-1 s-1 for stigmasterol (pH 7.5, temperature not specified in the publication, mutant enzyme V64C); Pimelobacter simplex [Qin 2017b]
- 80 mM-1 s-1 for pregnenolone (pH 7.5, temperature not specified in the publication, mutant enzyme F70V); Pimelobacter simplex [Qin 2017b]
- 8400 mM-1 s-1 for cholesterol (pH 7.0, 37°C, mutant enzyme L80C, cholesterol solubilized in detergent micelles as a substrate); Streptomyces sp. SA-COO [Gadbery 2018]
- 90 mM-1 s-1 for beta-sitosterol (pH 7.5, temperature not specified in the publication, mutant enzyme F70V); Pimelobacter simplex [Qin 2017b]
- 902 mM-1 s-1 for cholesterol (recombinant mutant V191A, pH 7.0, 22°C); Streptomyces sp. [Kojima 2013]

Specific activity:
- 1162 U/ml, crude enzyme, pH 7.5, 35°C; Rhodococcus sp. [Kaur 2015]
- comparison of relative activity of ChOx from different sources; Rhodococcus equi, uncultured Gammaproteobacteria bacterium, Brevibacterium sterolicum [Pollegioni 2009]
- comparison of the effect of detergents and solvents on ChOx activity and stability (from different sources); Arthrobacter sp., Mycobacterium sp., Nocardia rhodochrous, Nocardia erythropolis, Rhodococcus equi, Schizophyllum commune, Pseudomonas spp., Streptomyces violascens, uncultured Gammaproteobacteria bacterium, Streptoverticillum cholesterolicum, Brevibacterium sterolicum [Pollegioni 2009]
- 0.045-0.069 µmol/min/mg (substrate cholesterol); Nocardia rhodochrous [Cheetham 1982]
- 0.049 µmol/min/mg (purified recombinant mutant V191A, oxidase activity, pH 7.0, 22°C); Streptomyces sp. [Kojima 2013]
- 0.061 µmol/min/mg (purified recombinant mutant M122A, oxidase activity, pH 7.0, 22°C); Streptomyces sp. [Kojima 2013]
- 0.074 µmol/min/mg (purified recombinant mutant F359A, oxidase activity, pH 7.0, 22°C); Streptomyces sp. [Kojima 2013]
- 0.1 µmol/min/mg (purified full-length isozyme ChoM2, substrate pregnenolone, pH 7.5, 37°C); Mycolicibacterium neoaurum [Yao 2013]
- 0.12 µmol/min/mg (purified truncated isozyme ChoM2, substrate pregnenolone, pH 7.5, 37°C); Mycolicibacterium neoaurum [Yao 2013]
- 0.13 µmol/min/mg (purified isozyme ChoM1, substrate pregnenolone, pH 7.5, 37°C); Mycolicibacterium neoaurum [Yao 2013]
- 0.15 µmol/min/mg (purified recombinant mutant V124A, oxidase activity, pH 7.0, 22°C); Streptomyces sp. [Kojima 2013]
- 0.16 µmol/min/mg (purified isozyme ChoM1, substrate dehydroandrosterone, pH 7.5, 37°C); Mycolicibacterium neoaurum [Yao 2013]
- 0.17 µmol/min/mg (purified truncated isozyme ChoM2, substrate dehydroandrosterone, pH 7.5, 37°C); Mycolicibacterium neoaurum [Yao 2013]
- 0.19 µmol/min/mg (purified full-length isozyme ChoM2, substrate dehydroandrosterone, pH 7.5, 37°C); Mycolicibacterium neoaurum [Yao 2013]
- 0.19 µmol/min/mg (purified isozyme ChoM1, substrate diosgenin, pH 7.5, 37°C); Mycolicibacterium neoaurum [Yao 2013]
- 0.21 µmol/min/mg (purified full-length isozyme ChoM2, substrate diosgenin, pH 7.5, 37°C); Mycolicibacterium neoaurum [Yao 2013]
- 0.22 µmol/min/mg (purified isozyme ChoM1, substrate beta-sitosterol, pH 7.5, 37°C); Mycolicibacterium neoaurum [Yao 2013]
- 0.22 µmol/min/mg (purified recombinant mutant F444A, oxidase activity, pH 7.0, 22°C); Streptomyces sp. [Kojima 2013]
- 0.23 µmol/min/mg (purified isozyme ChoM1, substrate cholesterol, pH 7.5, 37°C); Mycolicibacterium neoaurum [Yao 2013]
- 0.24 µmol/min/mg (native crude enzyme intracellular in strain JC-12, both ChoM isozymes, pH 7.5, 40°C); Mycolicibacterium neoaurum [Shao 2015]
- 0.25 µmol/min/mg (purified full-length isozyme ChoM2, substrate beta-sitosterol, pH 7.5, 37°C); Mycolicibacterium neoaurum [Yao 2013]
- 0.26 µmol/min/mg (purified truncated isozyme ChoM2, substrate diosgenin, pH 7.5, 37°C); Mycolicibacterium neoaurum [Yao 2013]
- 0.28 µmol/min/mg (purified full-length isozyme ChoM2, substrate cholesterol, pH 7.5, 37°C); Mycolicibacterium neoaurum [Yao 2013]
- 0.28 µmol/min/mg (purified recombinant mutant Y446A, oxidase activity, pH 7.0, 22°C); Streptomyces sp. [Kojima 2013]
- 0.33 µmol/min/mg (purified truncated isozyme ChoM2, substrate beta-sitosterol, pH 7.5, 37°C); Mycolicibacterium neoaurum [Yao 2013]
- 0.42 µmol/min/mg (purified truncated isozyme ChoM2, substrate cholesterol, pH 7.5, 37°C); Mycolicibacterium neoaurum [Yao 2013]
- 0.6 µmol/min/mg (polyethylene glycol derivative-modified enzyme); Nocardia sp. [Yoshimoto 1987]
- 0.78 µmol/min/mg (native crude enzyme extracellular in strain JC-12, both ChoM isozymes, pH 7.5, 40°C); Mycolicibacterium neoaurum [Shao 2015]
- 1.39 µmol/min/mg (purified enzyme, pH 7.5, 37°C); Bacillus subtilis [Kumari 2016]
- 11.2 µmol/min/mg (purified recombinant His-tagged isozyme ChoM1, pH 7.5, 40°C); Mycolicibacterium neoaurum [Shao 2015]
- 12 µmol/min/mg (N-terminally His-tagged recombinant enzyme expressed in Escherichia coli, pH 7.2, 37°C); Brevibacterium sp. [Xin 2011]
- 12.15 µmol/min/mg; Streptomyces natalensis [Mendes 2007]
- 124.87 µmol/min/mg (purified enzyme, pH 7.5, 37°C); Enterococcus hirae [Yehia 2015]
- 13.9 µmol/min/mg; Chromobacterium sp. DS-1 [Doukyu 2008]
- 14.4 µmol/min/mg; gamma proteobacterium Y-134 [Isobe 2003a]
- 15 µmol/min/mg (pH 8.0, 40°C); Castellaniella sp. [Devi 2020]
- 15.2 µmol/min/mg (strain ST-200); Pseudomonas sp. [Doukyu 1998]

References:
[Cheetham 1982] Cheetham, P.S.J.; Dunnill, P.; Lilly, M.D. The characterization and interconversion of three forms of cholesterol oxidase extracted from Nocardia rhodochrous (1982), Biochem. J., 201, 515-521.
[Abe 1983] Abe, T.; Nihira, T.; Tanaka, A.; Fukui, S. Influence of long-chain primary alcohols on cholesterol oxidase from Schizophyllum commune (1983), Biochim. Biophys. Acta, 749, 69-76.
[Yoshimoto 1987] Yoshimoto, T.; Ritani, A.; Ohwada, K.; Takahashi, K.; Kodera, Y.; Matsushima, A.; Saito, Y.; Inada, Y. Polyethylene glycol derivative-modified cholesterol oxidase soluble and active in benzene (1987), Biochem. Biophys. Res. Commun., 148, 876-882.
[Gadda 1997] Gadda, G.; Wels, G.; Pollegioni, L.; Zucchelli, S.; Amrosius, D.; Pilone, M.S.; Ghisla, S. Characterization of cholesterol oxidase from Streptomyces hygroscopicus and Brevibacterium sterolicum (1997), Eur. J. Biochem., 250, 369-376.
[Kimberley Yue 1999] Kimberley Yue, Q.; Kass, I.J.; Sampson, N.S.; Vrielink, A. Crystal structure determination of cholesterol oxidase from Streptomyces and structural characterization of key active site mutants (1999), Biochemistry, 38, 4277-4286.
[Pollegioni 1999b] Pollegioni, L.; Wels, G.; Pilone, M.S.; Ghisla, S. Kinetic mechanisms of cholesterol oxidase from Streptomyces hygroscopicus and Brevibacterium sterolicum (1999), Eur. J. Biochem., 264, 140-151.
[Motteront 2001] Motteront, L.; Pilonet, M.S.; Molla, G.; Ghisla, S.; Pollegioni, L. Cholesterol oxidase from Brevibacterium sterolicum (2001), J. Biol. Chem., 276, 18024-18030.
[Doukyu 1998] Doukyu, N.; Aono, R. Purification of extracellular cholesterol oxidase with high activity in the presence of organic solvents from Pseudomonas sp. strain ST-200 (1998), Appl. Environ. Microbiol., 64, 1929-1932.
[Yin 2002] Yin, Y.; Liu, P.; Anderson, R.G.; Sampson, N.S. Construction of a catalytically inactive cholesterol oxidase mutant: investigation of the interplay between active site-residues glutamate 361 and histidine 447 (2002), Arch. Biochem. Biophys., 402, 235-242.
[Rhee 2002] Rhee, C.H.; Kim, K.P.; Park, H.D. Two novel extracellular cholesterol oxidases of Bacillus sp. isolated from fermented flatfish (2002), Biotechnol. Lett., 24, 1385-1389.
[Fujishiro 2002] Fujishiro, K.; Uchida, H.; Shimokawa, K.; Nakano, M.; Sano, F.; Ohta, T.; Kayahara, N.; Aisaka, K.; Uwajima, T. Purification and properties of a new Brevibacterium sterolicum cholesterol oxidase produced by E. coli MM294/pnH10 (2002), FEMS Microbiol. Lett., 215, 243-248.
[Isobe 2003a] Isobe, K.; Shoji, K.; Nakanishi, Y.; Yokoe, M.; Wakao, N. Purification and some properties of cholesterol oxidase stable in detergents from gamma-Proteobacterium Y-134 (2003), J. Biosci. Bioeng., 95, 257-263.
[Toyama 2002] Toyama, M.; Yamashita, M.; Yoneda, M.; Zaborowski, A.; Nagato, M.; Ono, H.; Hirayama, N.; Murooka, Y. Alteration of substrate specificity of cholesterol oxidase from Streptomyces sp. by site-directed mutagenesis (2002), Protein Eng., 15, 477-484.
[Doukyu 2008] Doukyu, N.; Shibata, K.; Ogino, H.; Sagermann, M. Purification and characterization of Chromobacterium sp. DS-1 cholesterol oxidase with thermal, organic solvent, and detergent tolerance (2008), Appl. Microbiol. Biotechnol., 80, 59-70.
[Chen 2008] Chen, L.; Lyubimov, A.Y.; Brammer, L.; Vrielink, A.; Sampson, N.S. The binding and release of oxygen and hydrogen peroxide are directed by a hydrophobic tunnel in cholesterol oxidase (2008), Biochemistry, 47, 5368-5377.
[Mendes 2007] Mendes, M.V.; Recio, E.; Anton, N.; Guerra, S.M.; Santos-Aberturas, J.; Martin, J.F.; Aparicio, J.F. Cholesterol oxidases act as signaling proteins for the biosynthesis of the polyene macrolide pimaricin (2007), Chem. Biol., 14, 279-290.
[Vrielink 2009] Vrielink, A.; Ghisla, S. Cholesterol oxidase: biochemistry and structural features (2009), FEBS J., 276, 6826-6843.
[Pollegioni 2009] Pollegioni, L.; Piubelli, L.; Molla, G. Cholesterol oxidase: biotechnological applications (2009), FEBS J., 276, 6857-6870.
[Lyubimov 2009] Lyubimov, A.Y.; Chen, L.; Sampson, N.S.; Vrielink, A. A hydrogen-bonding network is important for oxidation and isomerization in the reaction catalyzed by cholesterol oxidase (2009), Acta Crystallogr. Sect. D, 65, 1222-1231.
[Saxena 2010] Saxena, U.; Goswami, P. Silk mat as bio-matrix for the immobilization of cholesterol oxidase (2010), Appl. Biochem. Biotechnol., 162, 1122-1131.
[Xin 2011] Xin, Y.; Yang, H.; Xia, X.; Zhang, L.; Zhang, Y.; Tong, Y.; Chen, Y.; Wang, W. Expression and comparison of recombinant cholesterol oxidases (COD) in Escherichia coli with native cholesterol oxidase expressed in Brevibacterium sp (2011), Afr. J. Biotechnol., 10, 14968-14976.
[Kojima 2013] Kojima, K.; Kobayashi, T.; Tsugawa, W.; Ferri, S.; Sode, K. Mutational analysis of the oxygen-binding site of cholesterol oxidase and its impact on dye-mediated dehydrogenase activity (2013), J. Mol. Catal. B, 88, 41-46.
[Yao 2013] Yao, K.; Wang, F.; Zhang, H.; Wei, D. Identification and engineering of cholesterol oxidases involved in the initial step of sterols catabolism in Mycobacterium neoaurum (2013), Metab. Eng., 15, 75-87.
[Kumari 2016] Kumari, L.; Kanwar, S.S. Purification and characterization of an extracellular cholesterol oxidase of Bacillus subtilis isolated from Tiger excreta (2016), Appl. Biochem. Biotechnol., 178, 353-367 .
[Yehia 2015] Yehia, H.M.; Hassanein, W.A.; Ibraheim, S.M. Purification and characterisation of the extracellular cholesterol oxidase enzyme from Enterococcus hirae (2015), BMC Microbiol., 15, 178 .
[Kaur 2015] Kaur, S.; Kaur, H.; Prasad, B.; Prasher, M. Production and optimization of cholesterol oxidase from Rhodococcus species (2015), Int. J. Pharm. Pharm. Sci., 7, 265-268 .
[Shao 2015] Shao, M.; Rao, Z.; Zhang, X.; Xu, M.; Yang, T.; Li, H.; Xu, Z.; Yang, S. Bioconversion of cholesterol to 4-cholesten-3-one by recombinant Bacillus subtilis expressing choM gene encoding cholesterol oxidase from Mycobacterium neoaurum JC-12 (2015), J. Chem. Technol. Biotechnol., 90, 1811-1820 .
[Gadbery 2018] Gadbery, J.E.; Sampson, N.S. Use of an isotope-coded mass tag (ICMT) method to determine the orientation of cholesterol oxidase on model membranes (2018), Biochemistry, 57, 5370-5378 .
[Devi 2020] Devi, S.; Sharma, B.; Kumar, R.; Singh Kanwar, S. Purification, characterization, and biological cytotoxic activity of the extracellular cholesterol oxidase produced by Castellaniella sp. COX (2020), J. Basic Microbiol., 60, 253-267 .
[Doukyu 2020] Doukyu, N.; Ishikawa, M. Cholesterol oxidase from Rhodococcus erythropolis with high specificity toward beta-cholestanol and pytosterols (2020), PLoS ONE, 15, e0241126 .
[Qin 2017b] Qin, H.M.; Zhu, Z.; Ma, Z.; Xu, P.; Guo, Q.; Li, S.; Wang, J.W.; Mao, S.; Liu, F.; Lu, F. Rational design of cholesterol oxidase for efficient bioresolution of cholestane skeleton substrates (2017), Sci. Rep., 7, 16375 .